2'-Hydroxygenistein (cpd08916) in ModelSEED biochemistry

formula C15H9O6, charge -1, mass 286.0; SMILES O=c1c(-c2ccc(O)cc2O)coc2cc([O-])cc(O)c12; InChIKey GSSOWCUOWLMMRJ-UHFFFAOYSA-M

Synonyms: 2',4',5,7-Tetrahydroxyisoflavone; 3-(2,4-dihydroxyphenyl)-5-hydroxy-4-oxo-4H-1-benzopyran-7-olate; 5,7,2',4'-tetrahydroxyisoflavone

KEGG C12134; MetaCyc CPD-6641; ChEBI 140306

Formed in:
- NADPH + O2 + H+ + Genistein => H2O + NADP + 2'-Hydroxygenistein (rxn04459, EC 1.14.13.89)
- NADP + (+-)-Dalbergioidin <=> NADPH + 2 H+ + 2'-Hydroxygenistein (rxn24262, EC 1.3.1.51)
- O2 + Genistein + Reduced flavin <=> H2O + H+ + 2'-Hydroxygenistein + Flavin (rxn46478)
- O2 + Genistein + reduced [NADPH--hemoprotein reductase] <=> H2O + H+ + 2'-Hydroxygenistein + oxidized [NADPH--hemoprotein reductase] (rxn54029)
Consumed in:
- DMAPP + 2'-Hydroxygenistein => PPi + H+ + Luteone (rxn24248, EC 2.5.1.-, 2.5.1.1)
- DMAPP + 2'-Hydroxygenistein => PPi + 2,3-dehydrokievitone (rxn24264, EC 2.5.1.1)
- DMAPP + 2'-Hydroxygenistein => PPi + Licoisoflavone A (rxn24436, EC 2.5.1.-, 2.5.1.1)